BLZF1: innate immunity interactions
Curated in InnateDB. Organism: Homo sapiens.

BCL6 interacts with BLZF1 (physical association). two hybrid, PMID 25416956
EGR1 interacts with BLZF1 (physical association; BLZF1 dna). chromatin immunoprecipitation assay, prostate cancer cell line, PMID 19032775